Transcription–replication conflicts in primordial germ cells necessitate the Fanconi anemia pathway to safeguard genome stability
Transcription–replication conflicts in primordial germ cells necessitate the Fanconi anemia pathway to safeguard genome stability. Yajuan Yang, et al. Proc Natl Acad Sci U S A. 2022 Aug 23;119(34):e2203208119. PMC9407672, F6

The working model of how the FA pathway orchestrates PGC development. PGCs encounter frequent TRCs during rapid division, and TRCs impede replication and transcription progression, causing frequent RF stalling and R-loop accumulation. Consequently, ATR kinase activates the FA pathway to handle TRCs and R-loops and stabilize stalled RFs. The obstacle is removed and forks restart following FA pathway activation to ensure faithful replication of genome, thus maintaining PGC genome stability during their active proliferation stage. When the FA pathway is disrupted, a failure to resolve TRCs and R-loops in a timely manner and destabilization of stalled forks result in fork collapse and DNA damage. The accumulation of DNA damage activates p53 signaling to trigger G2-phase arrest of PGCs. Prolonged G2 phase impairs cell expansion and ultimately leads to a dramatic loss of PGCs.

Possible Homo sapiens genes, matched automatically to the figure's text: ATR, ANTXR1, MMAB, SERPINA2, TRC-GCA24-1, WARS1
